L-rhamnose degradation in Escherichia coli O6:K15:H31 (strain 536 / UPEC)

Class: Carbohydrate degradation

Sub-pathway: glycerone phosphate from L-rhamnose
Step 1 of 3: L-rhamnose isomerase, gene rhaA (ECP_4113), UniProt Q0TAG0, EC 5.3.1.14
  L-rhamnopyranose = L-rhamnulose [RHEA:23160]
  Cofactors: Mn(2+)
  Location: Cytoplasm
  Evidence for the pathway: by sequence model
Step 2 of 3: Rhamnulokinase, gene rhaB (ECP_4114), UniProt Q0TAF9, EC 2.7.1.5
  L-rhamnulose + ATP = L-rhamnulose 1-phosphate + ADP + H(+) [RHEA:20117]
  Cofactors: Mg(2+)
  Function: Involved in the catabolism of L-rhamnose (6-deoxy-L-mannose). Catalyzes the transfer of the gamma-phosphate group from ATP to the 1-hydroxyl group of L-rhamnulose to yield L-rhamnulose 1-phosphate.
  Evidence for the pathway: by sequence model
Step 3 of 3: Rhamnulose-1-phosphate aldolase, gene rhaD (ECP_4112), UniProt Q0TAG1, EC 4.1.2.19
  L-rhamnulose 1-phosphate = (S)-lactaldehyde + dihydroxyacetone phosphate [RHEA:19689]
  Cofactors: Zn(2+)
  Location: Cytoplasm
  Evidence for the pathway: by sequence model
